Target: X-prolyl aminopeptidase 2
Class: enzyme
Family: M24: Methionyl aminopeptidase
Genes: human XPNPEP2; mouse Xpnpep2; rat Xpnpep2

Ligands:
- apstatin (inhibitor, inhibition; pKi 6.2; human; PMID 10395480)
- apstatin (inhibitor, inhibition; pIC50 5.5; human; PMID 10395480)
- compound 6 [PMID: 10395480] (inhibitor, inhibition; pIC50 6.6; human; PMID 10395480)